Bckdk (MGI:MGI:1276121)
GO-CAM causal activity model. Organism: Mus musculus.

Annotated activities:
- Bckdk has protein kinase activity [PMID 9611264]
Other statements:
- Bckdk (located in mitochondrion (part of brain)) [PMID 14651853]
- Bckdk (located in mitochondrion (part of heart)) [PMID 14651853]
- Bckdk (located in mitochondrion (part of liver)) [PMID 14651853]
- Bckdk (located in mitochondrion (part of metanephros)) [PMID 14651853]
- Bckdk (located in mitochondrion) [PMID 18614015]